EC 1.1.1.130: 3-dehydro-L-gulonate 2-dehydrogenase

Reaction catalysed:
- 3-dehydro-L-gulonate + NAD(+) = 2,3-dioxo-L-gulonate + NADH + H(+)
- 3-dehydro-L-gulonate + NADP(+) = 2,3-dioxo-L-gulonate + NADPH + H(+)
Other names: 2,3-diketo-L-gulonate reductase; 3-keto-L-gulonate dehydrogenase
Class: Oxidoreductases (EC 1.-.-.-) > Acting on the CH-OH group of donors (EC 1.1.-.-) > With NAD(+) or NADP(+) as acceptor (EC 1.1.1.-)
Rhea reactions: 3-dehydro-L-gulonate + NAD(+) = 2,3-dioxo-L-gulonate + NADH + H(+) (RHEA:21924); 3-dehydro-L-gulonate + NADP(+) = 2,3-dioxo-L-gulonate + NADPH + H(+) (RHEA:21928)

Swiss-Prot proteins (41 in 41 organisms):
- Citrobacter koseri (strain ATCC BAA-895 / CDC 4225-83 / SGSC4696): dlgD (A8ARG3)
- Escherichia coli (strain 55989 / EAEC): dlgD (B7L6Z1)
- Escherichia coli (strain ATCC 8739 / DSM 1576 / NBRC 3972 / NCIMB 8545 / WDCM 00012 / Crooks): dlgD (B1IZL7)
- Escherichia coli (strain K12 / DH10B): dlgD (B1X8J1)
- Escherichia coli (strain K12 / MC4100 / BW2952): dlgD (C4ZXG6)
- Escherichia coli (strain K12): dlgD (P37672)
- Escherichia coli (strain SE11): dlgD (B6I3E8)
- Escherichia coli (strain SMS-3-5 / SECEC): dlgD (B1LJD7)
- Escherichia coli (strain UTI89 / UPEC): dlgD (Q1R519)
- Escherichia coli O127:H6 (strain E2348/69 / EPEC): dlgD (B7ULD6)
- Escherichia coli O139:H28 (strain E24377A / ETEC): dlgD (A7ZTC2)
- Escherichia coli O17:K52:H18 (strain UMN026 / ExPEC): dlgD (B7NEM8)
- Escherichia coli O1:K1 / APEC: dlgD (A1AHB7)
- Escherichia coli O45:K1 (strain S88 / ExPEC): dlgD (B7MFE1)
- Escherichia coli O6:H1 (strain CFT073 / ATCC 700928 / UPEC): dlgD (Q8FCD6)
- Escherichia coli O6:K15:H31 (strain 536 / UPEC): dlgD (Q0TBM6)
- Escherichia coli O7:K1 (strain IAI39 / ExPEC): dlgD (B7NP75)
- Escherichia coli O8 (strain IAI1): dlgD (B7M3J9)
- Escherichia coli O81 (strain ED1a): dlgD (B7N223)
- Escherichia coli O9:H4 (strain HS): dlgD (A8A634)
- Escherichia fergusonii (strain ATCC 35469 / DSM 13698 / CCUG 18766 / IAM 14443 / JCM 21226 / LMG 7866 / NBRC 102419 / NCTC 12128 / CDC 0568-73): dlgD (B7LTI6)
- Haemophilus influenzae (strain ATCC 51907 / DSM 11121 / KW20 / Rd): dlgD (P44995)
- Haemophilus influenzae (strain PittGG): dlgD (A5UIG1)
- Klebsiella oxytoca: dlgD (Q93Q64)
- Klebsiella variicola (strain 342) (Klebsiella pneumoniae): dlgD (B5XMX0)
- Mannheimia succiniciproducens (strain KCTC 0769BP / MBEL55E): dlgD (Q65WJ9)
- Pasteurella multocida (strain Pm70): dlgD (Q9CLH5)
- Salmonella agona (strain SL483): dlgD (B5EX79)
- Salmonella dublin (strain CT_02021853): dlgD (B5FLE5)
- Salmonella enteritidis PT4 (strain P125109): dlgD (B5R4Q5)
- Salmonella heidelberg (strain SL476): dlgD (B4T959)
- Salmonella newport (strain SL254): dlgD (B4SWL6)
- Salmonella paratyphi A (strain AKU_12601): dlgD (B5BHV4)
- Salmonella paratyphi A (strain ATCC 9150 / SARB42): dlgD (Q5PLN6)
- Salmonella paratyphi B (strain ATCC BAA-1250 / SPB7): dlgD (A9MUW2)
- Salmonella paratyphi C (strain RKS4594): dlgD (C0Q1C9)
- Salmonella schwarzengrund (strain CVM19633): dlgD (B4TZ64)
- Salmonella typhi: dlgD (Q8Z2C5)
- Salmonella typhimurium (strain LT2 / SGSC1412 / ATCC 700720): dlgD (Q8ZL83)
- Shigella boydii serotype 4 (strain Sb227): dlgD (Q31V43)
- Shigella flexneri: dlgD (Q83PQ6)
